Novel Insights into Lung Transplant Rejection by Microarray Analysis
Novel Insights into Lung Transplant Rejection by Microarray Analysis. Jeffrey D. Lande, et al. Proc Am Thorac Soc. 2007 Jan;4(1):44-51. PMC2647614, F2

Relationship of genes significantly changed in acute rejection to process pathways. The relationship of genes significantly changed in acute rejection (as compared with no rejection) to different biological pathways was investigated using GenMAPP, a computer application designed to visualize gene expression data through preconfigured or custom-developed biological pathways and groupings of genes (). For this analysis, a delta value of 1.05, which identified 885 genes with a false discovery rate (FDR) of 4.63%, was used to include a larger pool of candidate genes. Six of the 52 preconfigured pathways showed significant changes in expression of some of their component genes. These included pathways for transforming growth factor-β signaling, inflammatory response, apoptosis, nucleotide G-protein–coupled receptors, peptide G-protein–coupled receptors, and the Wnt family of signaling molecules. The inflammatory response pathway is shown here. Genes highlighted in orange are significantly changed; those highlighted in gray are not significantly changed; those in white were not represented on the Affymetrix Human U133A GeneChip. Reprinted by permission from Reference 76.

Automatic matches of the figure's words to Homo sapiens gene names (unchecked): IL4R, VTN, THBS1, LCK, CD28, IL2RA, IL2RB, IL2, IL4, IL5, SET
